ERMAP (Homo sapiens): relations recorded in Comparative Toxicogenomics Database
This database curates links between chemicals and genes. Its gene-to-gene pairs are inferred by rule, often only because both genes are linked to the same chemical, so the cited papers may not show a direct effect.

ERMAP has its expression controlled by NOG [PMID 27188386].
ERMAP is affected by 17beta-estradiol [PMID 31614463]; Arsenic [PMID 25304211]; CGP 52608 [PMID 28238834]; N(alpha)-methyl-L-tryptophan [PMID 31054353]; aflatoxin B1 [PMID 27153756]; aldehyde [PMID 25014914]; all-trans-retinoic acid [PMID 33167477]; aristolochic acid A [PMID 33212167]; belinostat [PMID 27188386]; benzo[a]pyrene [PMID 22316170, 27901495]; bisphenol A [PMID 25181051, 31601247, 32156529, 36232920]; butanal [PMID 26079696]; dorsomorphin [PMID 27188386]; doxorubicin [PMID 29803840]; fulvestrant [PMID 31601247]; pentanal [PMID 26079696]; propanal [PMID 26079696]; silicon dioxide [PMID 25351596, 29203145]; sodium dodecyl sulfate [PMID 31734321]; sunitinib [PMID 31533062]; trichostatin A [PMID 28542535]; valproic acid [PMID 23179753, 25979313, 26272509, 27188386, 29154799].
ERMAP is in a complex with RORA.